Regulon: NtcA regulon
Species: Nostoc sp. PCC 7120
Database: RegPrecise 3
Biological process: Nitrogen assimilation
Effector: 2-oxoglutarate
Regulator family: CRP
Regulator locus tag: alr4392
Regulog: NtcA - Cyanobacteria
Regulator type: Transcription factor
Regulation mode: activator
Size: 37 genes in 28 operons
Method: comparative genomics reconstruction; positions are relative to the first gene's start codon

Regulated operons:
Operon urtA-urtB-urtC-urtD-urtE
  Site: AGTATCAAAAATAACA at -116 (score 4.3)
  urtA (all1951): Urea ABC transporter, substrate-binding protein
  urtB (all1950): Urea ABC transporter, permease protein 1
  urtC (all1949): Urea ABC transporter, permease protein 2
  urtD (all1948): Urea ABC transporter, ATP-binding protein 1
  urtE (all1947): Urea ABC transporter, ATP-binding protein 2
Operon rbcL-rbcX-rbcS
  Site: AGTAAAAAGAGTGACA at -32 (score 3.6)
  rbcL (alr1524): RuBisCO large subunit (EC 4.1.1.39)
  rbcX (alr1525): Predicted RuBisCo chaperone
  rbcS (alr1526): RuBisCO small subunit (EC 4.1.1.39)
Operon gor
  Site: AATAACAACTGTTACA at -48 (score 4.1)
  gor (all4968): glutathione reductase
Operon amt1
  Site: TGTAACTAAGTATACA at -50 (score 4.7)
  amt1 (alr0992): ammonium transporter
Operon amt1
  Site: TGTATTAACTAATACA at -250 (score 4.7)
  amt1 (alr0990): ammonium transporter
Operon SYNPCC7002_A0076
  Site: CGTATAGCAAAATACA at -107 (score 3.7)
  SYNPCC7002_A0076 (asr0064): hypothetical protein
Operon SYNPCC7002_A2395
  Site: GGTAGTCGGAGTTACA at -64 (score 3.9)
  SYNPCC7002_A2395 (alr4308): hypothetical protein
Operon SYNPCC7002_A1954
  Site: TGTAGTGATAGCTACA at -250 (score 4.6)
  SYNPCC7002_A1954 (alr3982): putative two-component sensor histidine kinase
Operon gifA
  Site: CGTAGCATAAGATACA at -78 (score 4.7)
  gifA (asl2329): glutamine synthetase inactivating factor IF
Operon glnA
  Site: TGTAACAAAGACTACA at -142 (score 4.8)
  glnA (alr2328): glutamine synthetase, type I
Operon glnB
  Site: AGTTACACAGACTACA at -214 (score 3.8)
  glnB (all2319): nitrogen regulatory protein P-II
Operon ndh
  Site: TGTAGCTTAAATTACT at -146 (score 4.7)
  ndh (all1127): NADH dehydrogenase, type II
Operon nrrA
  Site: AGTAACAAAGACTACA at -75 (score 4.5)
  nrrA (all4312): Transcriptional regulator, OmpR family
Operon ntcA
  Sites: GGTATCATTATGAACA at -151 (score 3.7); AGTATAGGAAAGTACA at -111 (score 3.7)
  ntcA (alr4392): Global nitrogen transcription regulator, Crp family
Operon ntcB
  Sites: TGTAACAAAATCTACC at -80 (score 4.5); TGTAATTAAGGCTACA at -21 (score 4.7)
  ntcB (all0602): Nitrogen assimilation transcriptional activator, LysR family
Operon SYNPCC7002_A0264
  Site: CGTAGTGTATGTTACA at -52 (score 4.3)
  SYNPCC7002_A0264 (all1327): Conserved hypothetical protein
Operon coxB-coxA-coxC
  Site: AGAAGTAGAAGCTACT at -291 (score 3.5)
  coxB (alr2514): Cytochrome c oxidase subunit 2 (EC 1.9.3.1)
  coxA (alr2515): Cytochrome c oxidase subunit 1 (EC 1.9.3.1)
  coxC (alr2516): Cytochrome c oxidase subunit 3 (EC 1.9.3.1)
Operon fur
  Site: TGTAGCTTGAGATTCA at -218 (score 4.1)
  fur (all1691): Ferric uptake regulator, Fur family
Operon alr1690
  Site: TGTGAATATAGAAACA at -91 (score 3.6)
  alr1690: Peptidoglycan binding domain-containing protein
Operon isiA
  Site: AGTATTTCTGGCAACA at -37 (score 3.7)
  isiA (all4001): Iron-stress chlorophyll-binding protein
Operon psbZ
  Site: TGTTACAAAAATTAGG at -161 (score 3.4)
  psbZ (all1258): Photosystem II reaction center protein Z
Operon gltS
  Site: TGGAAAAATTAAAACA at -265 (score 3.5)
  gltS (alr4344): Glutamate synthase (NADPH dependent) large chain (EC 1.4.1.13)
Operon nifJ
  Site: TGAATTTGATGTAACC at -281 (score 3.2)
  nifJ (alr1911): Pyruvate-flavodoxin oxidoreductase (EC 1.2.7.-)
Operon ndhF-ndhD
  Site: TGTCTTATAAAATACA at -260 (score 4)
  ndhF (alr4156): NAD(P)H dehydrogenase subunit (EC 1.6.99.5)
  ndhD (alr4157): NAD(P)H-quinone oxidoreductase (EC 1.6.5.-)
Operon hanA
  Site: GGTATTTTTTCCTACT at -279 (score 3.6)
  hanA (asr3935): DNA binding protein HU
Operon trxA
  Site: AGTTACAGATTCTACT at 17 (score 3.7)
  trxA (alr0052): Thioredoxin-1
Operon apcF
  Site: TGTAGTCTTTGTTACA at -233 (score 4.8)
  apcF (all2327): phycobilisome core component
Operon icd
  Site: TGAAATATGTACAACA at -6 (score 3.4)
  icd (alr1827): Isocitrate dehydrogenase (NADP+)
